Blood–brain barrier and the neurovascular unit in subarachnoid hemorrhage: molecular events and potential treatments
The blood–brain barrier and the neurovascular unit in subarachnoid hemorrhage: molecular events and potential treatments. Peter Solár, et al. Fluids Barriers CNS. 2022;19:29. PMC8996682, F6

Reaction of microglia to SAH. a Activated microglia-induced inflammation. Presence of CD11b+/ CD16+/ CD32+/ CD86+ on microglia promotes inflammatory activation of M1 type. TLR4 and BLT1 activation upregulate NF-κB, initiating inflammatory cytokine production and resulting in EC and neuronal apoptosis. Upregulated NEK7 and TREM-1 activate NLRP3, promoting caspase-1 and IL-1β maturation, Bax upregulation, and Bcl-2 reduction. CCR6 also promotes inflammation after the increased release of CCL20. C5a receptor responds to released C5a and also contributes to the increased production of inflammatory cytokines. Downregulation of the CX3CL1/CX3CR1 axis causes an increase in C/EBPα, resulting in pro-inflammatory responses. RAGE is activated via HMGB1, causing MAPK upregulation, thus NF-κB activation, and brain inflammation. Wnt1 downregulation suppresses the Wnt/Frizzled signaling pathway, which leads to β-catenin reduction. Downregulated PPAR-γ then results in inflammatory responses by NF-κB activation. b Protective role of microglia after SAH. Interaction of CD163 with Hb results in Hb internalization to endosomes for degradation into heme, peptides, and amino acids. mGluR5 regulates glutamate detoxification and reduces pro-inflammatory cytokines IL-1β, IL-6, and TNF-α. Activation of mGluR5 also leads to Bcl-2 upregulation and the downregulation of Bax and active caspase-3. PI3K-Akt pathway activation and subsequent cell survival are regulated by mGluR5. The Akt signaling pathway is activated by neuroglobin functioning as a ROS scavenger and Cyt c release inhibitor. LRP1 activation by ApoE downregulates the NF-κB inflammatory cascade and inhibits the JNK/c-Jun pathway, suppresses microglial activation, and inhibits iNOS and nitrite accumulation

Possible Homo sapiens genes, matched automatically to the figure's text: CX3CR1, CD86, CCR6, CD163, LRP1, CX3CL1, TLR4, MYD88, CTNNB1, NLRP3, BAX, NEK7, NGB, ICAM1, VCAM1
